SF3B1 and Other Novel Cancer Genes in Chronic Lymphocytic Leukemia
SF3B1 and Other Novel Cancer Genes in Chronic Lymphocytic Leukemia. Lili Wang, et al. N Engl J Med. ;365(26):2497-2506. PMC3685413, F2

The nine genes with significant mutation frequencies fall into five core signaling pathways, in which the genes play well-established roles: DNA damage repair and cell-cycle control (Panel A), Notch signaling (Panel B), inflammatory pathways (Panel C), Wnt signaling (Panel D), and RNA splicing and processing (Panel E). Genes with significant mutation frequencies are shown in red, and genes with mutations that are in a signaling pathway related to chronic lymphocytic leukemia are shown in pink. A list of additional pathway-associated genes with mutations is provided in . Co-A denotes coenzyme A, TLR toll-like receptor, and TNFR tumor necrosis factor receptor.

Automatic matches of the figure's words to Homo sapiens gene names (unchecked): CD14, RYK, IRAK4, CTNNB1, ERCC4, FANCA, HDAC4, MSH4, CCNB3, MYC, CHD8, CREBBP, XPO1, SPOP, CPSF2
